TBCA (tubulin folding cofactor A)
Signalling relations curated in SPIKE. Organism: Homo sapiens.

Interacts with: IKBKE (Y2H) [PMID 17145710]; EIF1B (Y2H) [PMID 17145710]; MCC (Y2H) [PMID 17145710]; HNF1A (Y2H) [PMID 17145710]; HLA-B (Y2H) [PMID 17145710]; TRAF6 (Y2H) [PMID 17145710]; VHL (Y2H) [PMID 17145710]; HLA-C (Y2H) [PMID 17145710]; CDK2 (Y2H) [PMID 17145710]; TNIK (Y2H) [PMID 17145710]